Organism: Mus musculus
Source: PhosphoSitePlus regulatory sites

Modified sites with a known effect (5):
- Y208 phosphorylation: EASGAFVyLRQPYYA | function: protein processing | note: promotes N terminal cleavage to 45 kDa form | PMID 18617527
- T394 phosphorylation: TAEYKLRtLQISPLD | domain Y_phosphatase | function: phosphorylation; enzymatic activity, induced | process: signaling pathway regulation | note: induces SYK dephosphorylation, induces phosphorylation of Lyn, regulates BCR signaling | PMID 31011187
- Y536 phosphorylation: QKGQESEyGNITYPP | function: molecular association, regulation; enzymatic activity, induced | protein binding: STAT5A (induced) | PMID 17575265; 20858858; 22210881; 28811476
- Y564 phosphorylation: SKHKEEVyENVHSKS | function: enzymatic activity, inhibited; enzymatic activity, induced | process: cell growth, altered | PMID 20858858; 37159521
- S591 phosphorylation: DKEKNKGsLKRK___ | function: protein processing; intracellular localization; enzymatic activity, inhibited | PMID 17575265; 18617527; 20351292; 28811476

Protein: Ptpn6 (protein tyrosine phosphatase, non-receptor type 6)
Protein type: EC 3.1.3.48; Motility/polarity/chemotaxis; PHOSPHATASE; Protein phosphatase, tyrosine (non-receptor)
UniProt: P29351
